Pathway figure: Interleukin-6 pathway and the drugs targeting its modulation
Paper: Interleukin-6 in Cardiogenic Shock. Luca Fazzini, et al. Curr Cardiol Rep. 2025 Aug 30;27(1). PMC12398471, F2
Possible Homo sapiens genes, matched automatically to the figure's text: IL6, KRAS, HRAS, NRAS, IL6ST, LRPPRC, IL6R, JAK1, JAK2, JAK3, TYK2, STAT3, ZHX2, ARAF, BRAF, RAF1, MAP2K7, MAP2K1, MAP2K2, MAPK1, MAPK3, MAPK11, MAPK12, MAPK13, MAPK14, MAPK8, MAPK9, MAPK10, NFKB1, CEBPB

Caption: Interleukin-6 pathway and the drugs targeting its modulation. Interleukin (IL)-6 plays a central role in the inflammatory response associated with cardiogenic shock. IL-6 binds to its membrane-bound IL-6 receptor (IL-6R), and this complex associates with gp130, initiating intracellular signaling (classical signaling). In trans-signaling, IL-6 binds to soluble IL-6R (sIL-6R), and this complex interacts with gp130 on cells that do not express membrane-bound IL-6R. The IL-6/IL-6R/gp130 complex activates Janus kinases (JAKs), which phosphorylate and activate the signal transducer and activator of transcription 3 (STAT3). Phosphorylated STAT3 dimerizes and translocates to the nucleus to induce pro-inflammatory gene transcription. The complex can also activate the Ras/Raf/Mitogen-Activated Protein Kinase (MAPK) cascade, activating transcription factors like Activator Protein 1 (AP-1). Additionally, activation of gp130 can lead to Inhibitor of nuclear factor kappa B (IκB) degradation, releasing NF-κB to enter the nucleus and promote pro-inflammatory gene expression. Tocilizumab, a monoclonal antibody, blocks IL-6R, while ziltivekimab, also a monoclonal antibody, targets and inhibits IL-6 ligand. (Created in BioRender. Golino, M. (2025) https://BioRender.com/t51d676)
